PLEKHN1 (Homo sapiens): relations recorded in Comparative Toxicogenomics Database
Gene-to-gene relations here were derived automatically, often by joining two papers through a shared chemical. They need not mean that one gene acts on the other.

PLEKHN1 has its expression controlled by TGFB1 [PMID 30165855].
PLEKHN1 is affected by 17beta-estradiol [PMID 22574217, 30165855]; FR900359 [PMID 37730182]; N(alpha)-methyl-L-tryptophan [PMID 31054353]; Nor-9-carboxy-delta9-THC [PMID 30521419]; O-methyleugenol [PMID 32234424]; aristolochic acid A [PMID 33212167]; benzo[a]pyrene [PMID 27901495, 32234424]; copper(II) sulfate [PMID 19549813]; crocidolite asbestos [PMID 29523930]; ethylparaben [PMID 37690743]; urethane [PMID 28818685]; valproic acid [PMID 29154799].